Regulation of PI3K effector signalling in cancer by the phosphoinositide phosphatases
Regulation of PI3K effector signalling in cancer by the phosphoinositide phosphatases. Samuel J. Rodgers, et al. Biosci Rep. 2017 Feb 28;37(1):BSR20160432. PMC5301276, F2

Hyperactivation of PI3K/AKT signalling commonly occurs following dysregulation of the PI3K pathway regulatory proteins including PI3K, AKT, mTORC2, PDK1, PTEN, PIPP, INPP4B, PHLPP and PP2A. Aberration in the function of these proteins can result from mutations, gene amplification, promoter methylation, hyperphosphorylation, LOH, down-regulation by miRNAs or changes in protein and mRNA expression. This leads to disruption of downstream pathway effectors that regulate cell growth, proliferation, migration and survival.

Text mining of the figure suggests these Homo sapiens genes: INPP4B, PTEN, PDK1, AKT1, AKT2, AKT3
